EC 1.3.99.23: all-trans-retinol 13,14-reductase

Reaction catalysed:
- all-trans-13,14-dihydroretinol + A = all-trans-retinol + AH2
Other names: (13,14)-all-trans-retinol saturase; retinol saturase; RetSat
Comments:
- The reaction is only known to occur in the opposite direction to that given above, with the enzyme being specific for all-trans-retinol as substrate.
- Neither all-trans-retinoic acid nor 9-cis, 11-cis or 13-cis-retinol isomers are substrates.
- May play a role in the metabolism of vitamin A.
Class: Oxidoreductases (EC 1.-.-.-) > Acting on the CH-CH group of donors (EC 1.3.-.-) > With other acceptors (EC 1.3.99.-)
Rhea reactions: all-trans-13,14-dihydroretinol + A = all-trans-retinol + AH2 (RHEA:19193)
Cofactors recorded on its proteins: NAD(+) (5), NADP(+) (5), FAD (5)

Swiss-Prot proteins (5 in 5 organisms):
- Danio rerio (Zebrafish) (Brachydanio rerio): retsat (Q5BLE8)
- Homo sapiens (Human): RETSAT (Q6NUM9)
- Macaca fascicularis (Crab-eating macaque) (Cynomolgus monkey): RETSAT (Q64FG0)
- Mus musculus (Mouse): Retsat (Q64FW2)
- Rattus norvegicus (Rat): Retsat (Q8VHE9)
